Ligand: HSPG2
Organism: Homo sapiens
Protein name: Basement membrane-specific heparan sulfate proteoglycan core protein

Receptors in cell-cell communication lists:
PTPRS (Receptor-type tyrosine-protein phosphatase S): listed by Baccin 2019 (via LIANA), CellTalkDB, Cellinker (via LIANA), EMBRACE (via LIANA), HPMR (via LIANA), LIANA consensus, LRdb, NicheNet v1, NicheNet v2, OmniPath ligrecextra, Ramilowski 2015, Raredon 2019, connectomeDB2020, iTALK; secreted ligand; literature supported; stimulation; Matrix glycoproteins; PMID 11865065
COL13A1 (Collagen alpha-1(XIII) chain): listed by Baccin 2019 (via LIANA), CellTalkDB, Cellinker (via LIANA), ConnectomeDB2025, EMBRACE (via LIANA), ICELLNET v2, LRdb, NicheNet v2, OmniPath ligrecextra, Ramilowski 2015, connectomeDB2020, iTALK; ECM interaction; secreted ligand; inferred from the human pair; literature supported; PMID 11956183, 16713569
ITGA2 (Integrin alpha-2): listed by CellTalkDB, Cellinker (via LIANA), ConnectomeDB2025, EMBRACE (via LIANA), LIANA consensus, LRdb, NicheNet v1, NicheNet v2, OmniPath ligrecextra, Ramilowski 2015, connectomeDB2020, iTALK; secreted ligand; literature supported; predicted; stimulation; PMID 15240572, 24509440
ITGB1 (Integrin beta-1): listed by CellTalkDB, Cellinker (via LIANA), ConnectomeDB2025, EMBRACE (via LIANA), LIANA consensus, LRdb, NicheNet v1, NicheNet v2, OmniPath ligrecextra, Ramilowski 2015, connectomeDB2020, iTALK; secreted ligand; literature supported; predicted; PMID 26198319, 32196115, 9431988, 24509440, 16713569
SDC1 (Syndecan-1): listed by Baccin 2019 (via LIANA), CellTalkDB, EMBRACE (via LIANA), LIANA consensus, LRdb, NicheNet v2, OmniPath ligrecextra, Ramilowski 2015, iTALK; putative; PMID 32196115
DAG1 (Dystroglycan 1): listed by CellChatDB (via LIANA), CellChatDB v2, ConnectomeDB2025, LIANA consensus, NicheNet v1, NicheNet v2, OmniPath ligrecextra; HSPG signalling; ecm-receptor; KEGG: hsa04512; inferred from the human pair; stimulation; PMID 25646087
LRP1 (Prolow-density lipoprotein receptor-related protein 1): listed by CellTalkDB, LIANA consensus, LRdb, NicheNet v1, NicheNet v2, OmniPath ligrecextra; predicted; PMID 7526899
LRP2 (Low-density lipoprotein receptor-related protein 2): listed by CellTalkDB, LIANA consensus, LRdb, NicheNet v1, NicheNet v2, OmniPath ligrecextra; predicted; PMID 32196115
CHRM3 (Muscarinic acetylcholine receptor M3): listed by EMBRACE (via LIANA), LRdb, OmniPath ligrecextra, Ramilowski 2015, iTALK; putative
FGFR1 (Fibroblast growth factor receptor 1): listed by CellTalkDB, Cellinker (via LIANA), LIANA consensus, NicheNet v1, NicheNet v2; predicted; PMID 19591432
CSPG4 (Chondroitin sulfate proteoglycan 4): listed by ConnectomeDB2025; PMID 29462330
FGFR3 (Fibroblast growth factor receptor 3): listed by NicheNet v1; predicted
FLT1 (Vascular endothelial growth factor receptor 1): listed by NicheNet v1; predicted
ITGA2+ITGB1: listed by Baccin 2019 (via LIANA)
ITGB1+ITGA2: listed by ICELLNET v2; ECM interaction; PMID 15240572
KDR (Vascular endothelial growth factor receptor 2): listed by NicheNet v1; predicted
LRP8 (Low-density lipoprotein receptor-related protein 8): listed by NicheNet v1; predicted